MNXR135338: O-1-Alkyl-2-acyl-sn-glycero-3-phosphoethanolamine,hydrogen-donor:oxygen oxidoreductase

Reaction: AH2 (MNXM1102421) + 1-Alkyl-2-acylglycerophosphoethanolamine (MNXM730996) + O2 (MNXM735438) = A (MNXM35) + O-1-Alk-1-enyl-2-acyl-sn-glycero-3-phosphoethanolamine (MNXM728258) + 2 H2O (WATER)
Not balanced or not checked.
Compounds:
- AH2 (MNXM1102421; seedM:cpd11610)
- 1-Alkyl-2-acylglycerophosphoethanolamine (MNXM730996; seedM:cpd12554), C6H12NO7P*2, charge 0, SMILES [*]OC[C@H](COP(=O)([O-])OCC[NH3+])OC([*])=O
- O2 (MNXM735438; chebi:15379), O2, charge 0, SMILES O=O
- A (MNXM35; chebi:13193), H4*, charge 0, SMILES [H][*]([H])([H])[H]
- O-1-Alk-1-enyl-2-acyl-sn-glycero-3-phosphoethanolamine (MNXM728258; keggC:C04756), C8H14NO7P*2, charge 0, SMILES [*]/C=C\OCC(COP(=O)(O)OCCN)OC([*])=O
- H2O (WATER; mnx:WATER), H2O, charge 0, SMILES [H]O[H]
EC numbers: 1.14.99.19 (Transferred entry: 1.14.19.77)

The same reaction in each source database:
- ModelSEED rxn06730 (O-1-Alkyl-2-acyl-sn-glycero-3-phosphoethanolamine,hydrogen-donor:oxygen oxidoreductase; O-1-Alkyl-2-acyl-sn-glycero-3-phosphoethanolamine,hydrogen-; R04571; donor:oxygen oxidoreductase): O2 + AH2 + 1-Alkyl-2-acylglycerophosphoethanolamine = 2 H2O + A + Plasmenylethanolamine
